Choline transporter-like protein 1 (gene SLC44A1, UniProt Q8WWI5, HMDBP02339, locus 9q31.2); also called CD92 antigen, CDw92, Solute carrier family 44 member 1

Organism: Homo sapiens
Type: transporter
Location: Cell membrane; Multi-pass membrane protein; Multi-pass membrane protein; Mitochondrion outer membrane
General function: Involved in choline transmembrane transporter activity
Specific function: Choline transporter. May be involved in membrane synthesis and myelin production.
Domains: DUF580 (PF04515)

Associated metabolites:
Choline

Pathways:
Sarcosine Oncometabolite Pathway (SMP02313)

Gene Ontology:
Biological process: phosphatidylcholine biosynthetic process
Cellular component: mitochondrial outer membrane; plasma membrane; integral to membrane
Molecular function: choline transmembrane transporter activity

References:
PMID 15489334, PMID 18669648, PMID 15164053, PMID 10677542, PMID 11698453, PMID 15715662, PMID 19357133